SynGO synapse annotation of Grin2b
Organism: Mus musculus
Type: Gene Ontology causal activity model
Rationale: - Based on the known transmembrane topology of the protein, the "integral component of ... membrane" term was chosen.. Experimental description: "Briefly, ultrathin sections obtained from two control and two mutant mice at 2 months of age were..."
Gene products: Grin2b

Annotated activities:
1. activity of Grin2b [PMID 19726645]
   occurs in: postsynaptic density membrane (part of glutamatergic synapse (part of hippocampal formation)) [PMID 19726645]